Pathway figure: Impact of placental insufficiency on endocrine responsiveness in fetal myoblasts and myofibers
Paper: Developmental Programming in Response to Intrauterine Growth Restriction Impairs Myoblast Function and Skeletal Muscle Metabolism. D. T. Yates, et al. J Pregnancy. 2012;2012:631038. PMC3415084, F2
Possible Homo sapiens genes, matched automatically to the figure's text: IRS2, IRS1, AKT1, AKT2

Caption: Impact of placental insufficiency on endocrine responsiveness in fetal myoblasts and myofibers. Adrenergic activity increases due to greater circulating catecholamines. Adrenergic receptor β subtype-specific desensitization results in a greater proportion of signaling through Adrβ1 and Adrβ3 because Adrβ2 expression is reduced. Insulin signaling is reduced due to adrenergic suppression of insulin secretion in pancreatic β-cells and by muscle adrenergic signaling that negatively influences the insulin-Akt2 intercellular signaling pathway. These developmental adaptations reduce rates of myoblast proliferation and differentiation as well as glucose metabolism in skeletal muscle.
